DNAH1: pathway-derived functional interactions
Reactome functional interaction network. Organism: Homo sapiens.

DNAH1 is functionally linked, without direction, to [same complex, shared input] CLIP1, DCTN2, DCTN3, DCTN6, PAFAH1B1.